Ortholog: cadherin 22
KEGG ortholog K06812
Symbol: CDH22

Pathways:
* Cadherin signaling (map04519)

Functional classification:
* KEGG Orthology (KO) > Brite Hierarchies > Protein families: signaling and cellular processes > Cell adhesion molecules
* Cell adhesion molecules > Cadherins > Major cadherins

Genes in model organisms:
* Homo sapiens (human): CDH22
* Mus musculus (house mouse): Cdh22
* Rattus norvegicus (rat): Cdh22
* Danio rerio (zebrafish): cdh22

References:
* Sugimoto K et al. Molecular cloning and characterization of a newly identified member of the cadherin family, PB-cadherin. J Biol Chem 271:11548-56 (1996) PMID:8626716
